S-adenosyl-L-methionine biosynthesis in Rickettsia akari (strain Hartford)

Class: Amino-acid biosynthesis

Sub-pathway: S-adenosyl-L-methionine from L-methionine
Step 1 of 1: S-adenosylmethionine synthase, gene metK (A1C_06040), UniProt A8GPW6, EC 2.5.1.6
  L-methionine + ATP + H2O = S-adenosyl-L-methionine + phosphate + diphosphate [RHEA:21080]
  Cofactors: Mg(2+), K(+)
  Location: Cytoplasm
  Function: Catalyzes the formation of S-adenosylmethionine (AdoMet) from methionine and ATP. The overall synthetic reaction is composed of two sequential steps, AdoMet formation and the subsequent tripolyphosphate hydrolysis which occurs prior to release of AdoMet from the enzyme.
  Evidence for the pathway: by sequence model
